Reaction: L-threonine (MNXM142) [side 1] + Na(+) (MNXM27) [side 1] + L-serine (MNXM737787) [side 2] = L-threonine (MNXM142) [side 2] + Na(+) (MNXM27) [side 2] + L-serine (MNXM737787) [side 1]
Mass and charge balanced. Transport between compartments.
Compounds:
- L-threonine (MNXM142; chebi:57926), C4H9NO3, charge 0, SMILES C[C@@H](O)[C@H]([NH3+])C(=O)[O-]
- Na(+) (MNXM27; chebi:29101), Na, charge 1, SMILES [Na+]
- L-serine (MNXM737787; chebi:33384), C3H7NO3, charge 0, SMILES [NH3+][C@@H](CO)C(=O)[O-]

The same reaction in each source database:
- BiGG: Sodium [cytosol] + L-Threonine [cytosol] + L-Serine [extracellular] = L-Serine [cytosol] + Sodium [extracellular] + L-Threonine [extracellular]
- VMH: Sodium [extracellular] + L-serine [cytosol] + L-threonine [extracellular] => Sodium [cytosol] + L-serine [extracellular] + L-threonine [cytosol]

Names: L-serine/L-threonine Na-dependent exchange (Thr-L in)

Source identifiers: BiGG THRSERNaEx, VMH THRSERNaEx
MetaNetX MNXR104847
